L-lysine biosynthesis via AAA pathway in Pyrobaculum calidifontis (strain DSM 21063 / JCM 11548 / VA1)

Class: Amino-acid biosynthesis

Sub-pathway: L-lysine from L-alpha-aminoadipate (Thermus route)
Step 2 of 5: Putative [LysW]-aminoadipate/[LysW]-glutamate kinase, gene lysZ (Pcal_0372), UniProt A3MT40, EC 2.7.2.17, 2.7.2.19
  [amino-group carrier protein]-C-terminal-N-(1,4-dicarboxybutan-1-yl)-L-glutamine + ATP = [amino-group carrier protein]-C-terminal-N-(1-carboxy-5-phosphooxy-5-oxopentan-1-yl)-L-glutamine + ADP [RHEA:41944]
  [amino-group carrier protein]-C-terminal-gamma-(L-glutamyl)-L-glutamate + ATP = [amino-group carrier protein]-C-terminal-gamma-(5-phospho-L-glutamyl)-L-glutamate + ADP [RHEA:52632]
  Location: Cytoplasm
  Evidence for the pathway: by sequence model
Step 3 of 5: Putative [LysW]-L-2-aminoadipate/[LysW]-L-glutamate phosphate reductase, gene lysY (Pcal_0373), UniProt A3MT41, EC 1.2.1.103, 1.2.1.106
  [amino-group carrier protein]-C-terminal-N-(1-carboxy-5-oxopentan-1-yl)-L-glutamine + phosphate + NADP(+) = [amino-group carrier protein]-C-terminal-N-(1-carboxy-5-phosphooxy-5-oxopentan-1-yl)-L-glutamine + NADPH + H(+) [RHEA:41948]
  [amino-group carrier protein]-C-terminal-gamma-(L-glutamyl-5-semialdehyde)-L-glutamate + phosphate + NADP(+) = [amino-group carrier protein]-C-terminal-gamma-(5-phospho-L-glutamyl)-L-glutamate + NADPH + H(+) [RHEA:52668]
  Location: Cytoplasm
  Evidence for the pathway: by sequence model
